Reaction: Protein N-phosphohistidine + Maltose <-> Protein histidine + Maltose 6'-phosphate (SABIO-RK)

Bacillus subtilis: protein-Npi-phosphohistidine---maltose phosphotransferase (EC 2.7.1.208), malP (P54715). Source: Maltose and maltodextrin utilization by Bacillus subtilis (PMID 16707683).
  - Protein N-phosphohistidine + Maltose => Maltose 6'-phosphate + Protein histidine; cofactor Phosphoenolpyruvate; rate law Michaelis-Menten; pH 7.2, 37 °C; Km(Maltose) 5e-06 M, Vmax 1.517e-09 mol/s, concentration(Maltose) 1e-07 to 5e-05 M
  - Protein N-phosphohistidine + Maltose => Maltose 6'-phosphate + Protein histidine; cofactor Phosphoenolpyruvate; rate law Michaelis-Menten; pH 7.2, 37 °C; Vmax 1.9e-09 mol/s, Km(Maltose) 7.5e-06 M, concentration(Maltose) 1e-07 to 5e-05 M